nocardicin A biosynthesis (MetaCyc pathway; reactions matched in BKMS-react)

- isonocardicin synthase (EC 2.5.1.38): S-adenosyl-L-methionine + nocardicin G = S-methyl-5'-thioadenosine + isonocardicin C
   note: natural substrates
   ids: MetaCyc RXN-17837; BRENDA BR44284
-  (EC 6.3.2): L-(4-hydroxyphenyl)glycine + L-arginine + L-serine + ATP + H2O = L-4-hydroxyphenylglycine-L-arginyl-D-4-hydroxyphenylglycine-L-seryl-L 4-hydroxyphenylglycine + AMP + diphosphate + H+
   note: natural substrates
   ids: MetaCyc RXN-17831
-  (EC 1.14.15.M5): nocardicin C + dioxygen + reduced ferredoxin [iron-sulfur] cluster + H+ = nocardicin A + H2O + oxidized ferredoxin [iron-sulfur] cluster
   note: natural substrates, generic, protein
   ids: MetaCyc RXN-17838
- nocardicin A epimerase (EC 5.1.1.14): isonocardicin C = nocardicin C
   note: natural substrates
   ids: MetaCyc RXN-17843; BRENDA BR51656
- trypsin (EC 3.4.21.4) [Homo sapiens PRSS58, PRSS1, PRSS2, PRSS3, PRSS3P2; Mus musculus Prss58, Prss2, Try4, Try5]: L-4-hydroxyphenylglycine-L-arginyl-D-4-hydroxyphenylglycine-L-seryl-L 4-hydroxyphenylglycine + H2O = D-4-hydroxyphenylglycine-L-seryl-L 4-hydroxyphenylglycine + L-4-hydroxyphenylglycine-L-arginine
   note: natural substrates
   ids: MetaCyc RXN-17832
- no enzyme assigned: D-4-hydroxyphenylglycine-L-seryl-L 4-hydroxyphenylglycine = nocardicin G + H2O
   note: natural substrates
   ids: MetaCyc RXN-17833
Gene names in square brackets are Swiss-Prot proteins with that EC number.